Equation: methyl-Co(III)-[methanol-specific corrinoid protein] + coenzyme M = Co(I)-[methanol-specific corrinoid protein] + methyl-coenzyme M + H(+)
Left side:
- methyl-Co(III)-[methanol-specific corrinoid protein]: GENERIC:17571; reactive part Co-methyl-Co-5-hydroxybenzimidazolylcob(III)amide (CHEBI:16379)
- coenzyme M [coenzyme M(1−)]: CHEBI:58319; formula C2H5O3S2, charge -1; SMILES O=S(=O)([O-])CCS
Right side:
- Co(I)-[methanol-specific corrinoid protein]: GENERIC:17570; reactive part 5-hydroxybenzimidazolylcob(I)amide (CHEBI:60494)
- methyl-coenzyme M [methyl-CoM(1−)]: CHEBI:58286; formula C3H7O3S2, charge -1; SMILES CSCCS(=O)(=O)[O-]
- H(+) [hydron]: CHEBI:15378; formula H, charge 1; SMILES [H+]
Reaction SMILES (left to right): [H][C@]12[C@H](CC(N)=O)[C@@]3(C)CCC(=O)NC[C@@H](C)OP(=O)([O-])O[C@H]4[C@@H](O)[C@H](O[C@@H]4CO)N4C=[N+](C5=C4C=CC(O)=C5)[Co-3]456(C)N1/C3=C(/C)C1=[N+]4/C(=C\C3=[N+]5/C(=C(/C)C4=[N+]6[C@]2(C)[C@@](C)(CC(N)=O)[C@@H]4CCC(N)=O)[C@@](C)(CC(N)=O)[C@@H]3CCC(N)=O)C(C)(C)[C@@H]1CCC(N)=O.O=S(=O)([O-])CCS>>[H][C@]12[C@H](CC(N)=O)[C@@]3(C)CCC(=O)NC[C@@H](C)OP(=O)([O-])O[C@H]4[C@@H](O)[C@H](O[C@@H]4CO)N4C=[N+](C5=C4C=CC(O)=C5)[Co-4]456N1/C3=C(/C)C1=[N+]4/C(=C\C3=[N+]5/C(=C(/C)C4=[N+]6[C@]2(C)[C@@](C)(CC(N)=O)[C@@H]4CCC(N)=O)[C@@](C)(CC(N)=O)[C@@H]3CCC(N)=O)C(C)(C)[C@@H]1CCC(N)=O.CSCCS(=O)(=O)[O-].[H+]
Status: approved, chemically balanced.

Enzymes curated in Swiss-Prot (2 proteins, 2 organisms):
- Methanosarcina barkeri: mtaA (Q48927; experimental; PMID:8702528)
- Methanosarcina barkeri (strain Fusaro / DSM 804): mtaA (Q48949)

Literature: PMID:8702528, PMID:8654414

Enzyme classification: EC 2.1.1.246, [methyl-Co(III) methanol-specific corrinoid protein]:coenzyme M methyltransferase
Gene Ontology function: GO:1990088 [methyl-Co(III) methanol-specific corrinoid protein]:coenzyme M methyltransferase activity
Cross-references: KEGG R10000; MetaCyc RXN-8096
Rhea entry RHEA:45208.
